Dementia
Organism: Homo sapiens
Source: DisGeNet, disease

Members (8):
APP, CP, DNMT1, GRN, MAPT, SLC6A3, SLC9A8, TREM2